Vitamin D metabolic pathway by cytochrome P450 oxidases (CYPs)
Vitamin D and Sarcopenia: Potential of Vitamin D Supplementation in Sarcopenia Prevention and Treatment. Ran Uchitomi, et al. Nutrients. 2020 Oct;12(10):3189. PMC7603112, F1

Vitamin D metabolic pathway by cytochrome P450 oxidases (CYPs). Vitamin D is hydroxylated at the C25 site by CYP2R1 or CYP27A1 in the liver leading to the production of 25-hydroxyvitamin D [25(OH)D]. The 25(OH)D is hydroxylated at the C1α site by CYP27B1 in the kidney, producing 1α,25-dihydroxyvitamin D [1,25(OH)2D]. Both 25(OH)D and 1,25(OH)2D are metabolized by CYP24A1, inactivated and in part excreted into the feces as bile or in urine.

Automatic matches of the figure's words to Homo sapiens gene names (unchecked): CYP2R1, CYP27A1, CYP24A1, CYP27B1
Automatic matches of the figure's words to Mus musculus gene names (unchecked): Cyp2r1, Cyp27a1, Cyp24a1, Cyp27b1
